Pathway: glycerophospholipid metabolism
Organism: Lactiplantibacillus plantarum (strain ATCC BAA-793 / NCIMB 8826 / WCFS1) (Lactobacillus plantarum)

Class: Membrane lipid metabolism

Member: Glycerol-3-phosphate dehydrogenase [NAD(P)+], gene gpsA (lp_0756), UniProt Q88YK1, EC 1.1.1.94
  dihydroxyacetone phosphate + NADH + H(+) => sn-glycerol 3-phosphate + NAD(+) [RHEA:11092]
  dihydroxyacetone phosphate + NADPH + H(+) => sn-glycerol 3-phosphate + NADP(+) [RHEA:11096]
  Location: Cytoplasm
  Function: Catalyzes the reduction of the glycolytic intermediate dihydroxyacetone phosphate (DHAP) to sn-glycerol 3-phosphate (G3P), the key precursor for phospholipid synthesis.
  Evidence for the pathway: by sequence model
